A KEGG ortholog group

Pathways
- Wnt signaling pathway (map04310)
- Cadherin signaling (map04519)

Functional classification
- KEGG Orthology (KO) > Brite Hierarchies > Protein families: metabolism > Peptidases and inhibitors
- KEGG Orthology (KO) > Brite Hierarchies > Protein families: signaling and cellular processes > G protein-coupled receptors
- KEGG Orthology (KO) > Brite Hierarchies > Protein families: signaling and cellular processes > Cell adhesion molecules
- Peptidases and inhibitors > Mixed peptidases > Family P2
- G protein-coupled receptors > Adhesion receptor family > Cadherin EGF LAG (CELSR)
- Cell adhesion molecules > Cadherins > Major cadherins

Name of this ortholog: cadherin EGF LAG seven-pass G-type receptor 2
KEGG ortholog K04601
Symbol: CELSR2

Genes in model organisms
- Homo sapiens (human): CELSR2
- Mus musculus (house mouse): Celsr2
- Rattus norvegicus (rat): Celsr2
- Danio rerio (zebrafish): celsr2

References
- Vincent JB et al. The human homologue of flamingo, EGFL2, encodes a brain-expressed large cadherin-like protein with epidermal growth factor-like domains, and maps to chromosome 1p13.3-p21.1. DNA Res 7:233-5 (2000) doi:10.1093/dnares/7.3.233
- Shima Y et al. Opposing roles in neurite growth control by two seven-pass transmembrane cadherins. Nat Neurosci 10:963-9 (2007) doi:10.1038/nn1933
